C8orf33 (chromosome 8 open reading frame 33)
Signalling relations curated in SPIKE. Organism: Homo sapiens.

Interacts with: GIT1 (Y2H) [PMID 16169070, 17145710]; HAP1 (Y2H) [PMID 16169070, 17145710]; VOPP1 (Y2H) [PMID 16169070]; GPRASP1 (Y2H) [PMID 16169070]